Anthocyanidin 3-O-[6-O-(4-hydroxycinnamoyl)-beta-D-glucoside]
KEGG compound C20461

[Properties]
Formula: C30H25O12R2

[Reactions]
p-Coumaroyl-CoA + Anthocyanidin 3-O-beta-D-glucoside <=> CoA + Anthocyanidin 3-O-[6-O-(4-hydroxycinnamoyl)-beta-D-glucoside] (R10237, EC 2.3.1.215)

[Comment]
Generic compound in reaction hierarchy

[Cross-references]
PubChem: 163312198
